EC 3.1.2.12: S-formylglutathione hydrolase (BRENDA) (part 2 of 2)

Protein in Homo sapiens: studied in [Uotila 1973, Uotila 1974, Uotila 1979b, Uotila 1981, Koivusalo 1995, Tuin 2009, Xu 2017]
Natural substrates and products in Homo sapiens: esterase D/S-formylglutathione hydrolase plays a key role in glutathione-dependent detoxification of endogenously formed formaldehyde as well as in hydrolysis of various xenobiotics [Tuin 2009]; S-formylglutathione + H2O -> glutathione + formate [Xu 2017]
Substrates and products in Homo sapiens: S-formylglutathione + H2O -> glutathione + formate [Uotila 1973, Uotila 1979b, Uotila 1981, Koivusalo 1995, Tuin 2009]; S-acetylglutathione + H2O => glutathione + acetate (slight activity) [Uotila 1974]; S-formylglutathione + H2O => glutathione + formate [Uotila 1974]; S-acetylglutathione + H2O -> glutathione + acetate [Uotila 1981, Koivusalo 1995]; 4-methylumbelliferyl acetate + H2O -> 4-methylumbelliferone + acetate [Koivusalo 1995]; 4-nitrophenyl acetate + H2O -> 4-nitrophenol + acetate [Koivusalo 1995]
Inhibitors (-) in Homo sapiens: 2,4,6-Trinitrobenzene sulfonate [Uotila 1974]; 5,5'-dithiobis(2-nitrobenzoate) [Uotila 1974, Uotila 1981]; arsenite [Uotila 1974, Uotila 1981]; ascorbate [Uotila 1974]; CaCl2 [Uotila 1974]; Co2+ [Uotila 1974]; CuSO4 [Uotila 1974]; F- [Uotila 1974]; folate [Uotila 1974]; glutathione [Uotila 1974]; HgCl2 [Uotila 1974, Uotila 1981]; iodoacetate [Uotila 1974, Uotila 1981]; p-hydroxymercuribenzoate [Uotila 1974, Uotila 1981]; Zn2+ [Uotila 1974]; N-ethylmaleimide [Uotila 1981]; 11-([5-[(3aS,4S,6aR)-2-oxohexahydro-1H-thieno[3,4-d]imidazol-4-yl]pentanoyl]amino)undecyl methylphosphonofluoridoate [Tuin 2009]; sarin (strong inhibition at 0.0008 mM) [Tuin 2009]
KM in Homo sapiens: 0.12 mM for S-acetylglutathione [Uotila 1974, Uotila 1981]; 0.29 mM for S-formylglutathione [Uotila 1974, Uotila 1981]; 0.019 mM for 4-methylumbelliferyl acetate [Koivusalo 1995]; 0.2 mM for S-formylglutathione [Koivusalo 1995]; 0.49 mM for 4-nitrophenyl acetate [Koivusalo 1995]
Specific activity in Homo sapiens: 38.2 µmol/min/mg [Uotila 1973]; 4050 µmol/min/mg [Uotila 1974, Uotila 1981]; 0.14 µmol/min/mg [Uotila 1979b]; 5800 µmol/min/mg [Uotila 1979b]; 3390 µmol/min/mg [Koivusalo 1995]
Expression in Homo sapiens: up-regulated (overexpression of short-form Klotho increases enzyme mRNA and protein expression) [Xu 2017]
Localisation in Homo sapiens: cytosol [Uotila 1974]; nucleus [Xu 2017]
Source tissue in Homo sapiens: liver [Uotila 1973, Uotila 1974, Uotila 1981, Koivusalo 1995, Tuin 2009]; erythrocyte [Uotila 1979b, Koivusalo 1995, Xu 2017]; blood plasma [Tuin 2009]; lung [Tuin 2009]; HEK-293 cell [Xu 2017]
Subunits in Homo sapiens: dimer (2 * 30000, SDS-PAGE) [Uotila 1974, Uotila 1981]; dimer (2 * 32000, SDS-PAGE) [Koivusalo 1995]; x * 31000, SDS-PAGE [Xu 2017]
Molecular weight in Homo sapiens: 30000 Da (2 * 30000, SDS-PAGE) [Uotila 1974, Uotila 1981]; 52000 Da (gel filtration) [Uotila 1974, Uotila 1981]; 58200 Da (calculation from sedimentation and diffusion coefficients) [Uotila 1974]; 32000 Da (2 * 32000, SDS-PAGE) [Koivusalo 1995]; 53000 Da (gel filtration) [Koivusalo 1995]
pH optimum in Homo sapiens: 6.9-7.1 [Uotila 1974, Uotila 1981]
Temperature optimum in Homo sapiens: activation energy 4.5 cal/mol [Uotila 1974]
pH stability in Homo sapiens: 4.5 (70 min, 30% loss) [Uotila 1973]; 10.4 (unstable at) [Uotila 1973]; 4.6-8.6 (stable for 30 min at 20°C) [Uotila 1974]; 5-8 [Uotila 1981]
Thermal stability in Homo sapiens: 55 °C (unstable) [Uotila 1973]
Stability in Homo sapiens: stabilization by 2-mercaptoethanol or dithiothreitol [Uotila 1974, Uotila 1981]
Storage in Homo sapiens: -70°C [Uotila 1974]
Names used in Homo sapiens: esterase D/S-formylglutathione hydrolase [Tuin 2009]; FGH [Xu 2017]

Protein in Rattus norvegicus: studied in [Uotila 1997, Koivusalo 1995]
Substrates and products in Rattus norvegicus: S-formylglutathione + H2O -> glutathione + formate [Uotila 1997, Koivusalo 1995]; 4-methylumbelliferyl acetate + H2O -> 4-methylumbelliferone + acetate (very low activity) [Koivusalo 1995]; p-nitrophenyl acetate + H2O -> p-nitrophenol + acetate (very low activity) [Koivusalo 1995]; S-acetylglutathione + H2O -> glutathione + acetate [Koivusalo 1995]
Specific activity in Rattus norvegicus: 0.32 µmol/min/mg (skin) [Uotila 1997]; 0.44 µmol/min/mg (testis) [Uotila 1997]; 0.49 µmol/min/mg (rectum and lung) [Uotila 1997]; 0.53 µmol/min/mg (esophagus) [Uotila 1997]; 0.54 µmol/min/mg (white adipose tissue) [Uotila 1997]; 0.9 µmol/min/mg (brown adipose tissue) [Uotila 1997]; 0.92 µmol/min/mg (spleen) [Uotila 1997]; 0.94 µmol/min/mg (muscle) [Uotila 1997]; 0.99 µmol/min/mg (brain) [Uotila 1997]; 1.15 µmol/min/mg (small intestine) [Uotila 1997]; 1.25 µmol/min/mg (heart) [Uotila 1997]; 1.6 µmol/min/mg (colon) [Uotila 1997]; 1.61 µmol/min/mg (stomach) [Uotila 1997]; 3.35 µmol/min/mg (liver) [Uotila 1997]; 4.02 µmol/min/mg (kidney) [Uotila 1997]; 208 µmol/min/mg [Koivusalo 1995]
Localisation in Rattus norvegicus: cytosol [Uotila 1997]
Source tissue in Rattus norvegicus: brain [Uotila 1997]; brown adipose tissue [Uotila 1997]; colon [Uotila 1997]; esophagus [Uotila 1997]; heart [Uotila 1997]; kidney [Uotila 1997]; liver [Uotila 1997, Koivusalo 1995]; lung [Uotila 1997]; muscle [Uotila 1997]; rectum [Uotila 1997]; skin [Uotila 1997]; small intestine [Uotila 1997]; stomach [Uotila 1997]; testis [Uotila 1997]; white adipose tissue [Uotila 1997]
Purification in Rattus norvegicus: partial [Koivusalo 1995]

Protein in Agrobacterium tumefaciens: studied in [van Straaten 2009]
Substrates and products in Agrobacterium tumefaciens: 4-nitrophenyl acetate + H2O -> 4-nitrophenol + acetate [van Straaten 2009]; 4-nitrophenyl butyrate + H2O -> 4-nitrophenol + butyrate (highest activity) [van Straaten 2009]; 4-nitrophenyl caproate + H2O -> 4-nitrophenol + caproate [van Straaten 2009]; 4-nitrophenyl propionate + H2O -> 4-nitrophenol + propionate [van Straaten 2009]; alpha-naphthyl butyrate + H2O -> alpha-naphthol + butyrate [van Straaten 2009]; alpha-naphthyl propionate + H2O -> alpha-naphthol + propionate [van Straaten 2009]; is unable to hydrolyse alpha-naphthyl dodecanoate, 4-nitrophenyl caprate, 4-nitrophenyl laurate, and 4-nitrophenyl palmitate. Potential role for Cys54 in regulation of enzyme activity through S-glutathionylation. Hydrolyzes C-O bonds with high affinity toward short to medium chain esters (C3-C4). Has more affinity toward C3 and C4 4-nitrophenyl esters than toward C3 and C4 alpha-naphthyl esters [van Straaten 2009]
Inhibitors (-) in Agrobacterium tumefaciens: N-ethylmaleimide (binding of the inhibitor molecule to the conserved cysteine residue Cys54 located in the active site of the enzyme, consequently, blocking the binding of substrate to the active site) [van Straaten 2009]
KM in Agrobacterium tumefaciens: 0.02 mM for 4-nitrophenyl caproate (in Tris-HCl buffer, pH 8.0) [van Straaten 2009]; 0.05 mM for 4-nitrophenyl propionate (in Tris-HCl buffer, pH 8.0) [van Straaten 2009]; 0.11 mM for 4-nitrophenyl butyrate (in Tris-HCl buffer, pH 8.0) [van Straaten 2009]; 0.35 mM for alpha-naphthyl propionate (in Tris-HCl buffer, pH 8.0) [van Straaten 2009]; 0.44 mM for naphthalen-1-yl n-butanoate (in Tris-HCl buffer, pH 8.0) [van Straaten 2009]; 0.48 mM for 4-nitrophenyl acetate (in Tris-HCl buffer, pH 8.0) [van Straaten 2009]
kcat in Agrobacterium tumefaciens: 0.67 s-1 for 4-nitrophenyl caproate (in Tris-HCl buffer, pH 8.0) [van Straaten 2009]; 1.73 s-1 for naphthalen-1-yl n-butanoate (in Tris-HCl buffer, pH 8.0) [van Straaten 2009]; 1.84 s-1 for 4-nitrophenyl propionate (in Tris-HCl buffer, pH 8.0) [van Straaten 2009]; 1.9 s-1 for alpha-naphthyl propionate (in Tris-HCl buffer, pH 8.0) [van Straaten 2009]; 1.95 s-1 for 4-nitrophenyl acetate (in Tris-HCl buffer, pH 8.0) [van Straaten 2009]; 4.48 s-1 for 4-nitrophenyl butyrate (in Tris-HCl buffer, pH 8.0) [van Straaten 2009]
kcat/KM in Agrobacterium tumefaciens: 3.93 mM-1 s-1 for naphthalen-1-yl n-butanoate (in Tris-HCl buffer, pH 8.0) [van Straaten 2009]; 4.07 mM-1 s-1 for 4-nitrophenyl acetate (in Tris-HCl buffer, pH 8.0) [van Straaten 2009]; 5.54 mM-1 s-1 for alpha-naphthyl propionate (in Tris-HCl buffer, pH 8.0) [van Straaten 2009]; 38.5 mM-1 s-1 for 4-nitrophenyl propionate (in Tris-HCl buffer, pH 8.0) [van Straaten 2009]; 39.6 mM-1 s-1 for 4-nitrophenyl caproate (in Tris-HCl buffer, pH 8.0) [van Straaten 2009]; 40.8 mM-1 s-1 for 4-nitrophenyl butyrate (in Tris-HCl buffer, pH 8.0) [van Straaten 2009]
Variants in Agrobacterium tumefaciens: C54S (shows a 4fold decrease in alpha-naphthyl butyrate activity. Is insensitive to the inhibitor N-ethylmaleimide) [van Straaten 2009]; S147A (is unable to hydrolyse alpha-naphthyl butyrate) [van Straaten 2009]
Subunits in Agrobacterium tumefaciens: homodimer (crystallography) [van Straaten 2009]
Crystal structure in Agrobacterium tumefaciens: by the sitting drop-vapor diffusion technique, at 2 A resolution. Crystals belong to space group P1 with unit cell dimensions a = 66.43 A, b = 68.95 A, c = 95.65 A, alpha = 92.41, beta = 99.79, gamma = 98.43. Contacts between the two monomers in the dimer are formed both by hydrogen bonds and salt bridges [van Straaten 2009]
Names used in Agrobacterium tumefaciens: Atu1476 [van Straaten 2009]; S-formylglutathione hydrolase [van Straaten 2009]; SFGH [van Straaten 2009]

Protein in [Candida] boidinii: studied in [Kato 1980, Neben 1980]; methylotrophic yeast, gene fgh1, strain S2 [Yurimoto 2003]
Natural substrates and products in [Candida] boidinii: S-formylglutathione + H2O -> ? [Kato 1980]; S-formylglutathione + H2O -> ? (dissimilatory pathway during growth on methanol) [Neben 1980]; S-formylglutathione + H2O -> glutathione + formate (enzyme is involved in the glutathione-dependent formaldehyde oxidation pathway during growth on methanol as the sole carbon source, regulation of gene expression) [Yurimoto 2003]
Substrates and products in [Candida] boidinii: S-formylglutathione + H2O -> glutathione + formate [Kato 1980, Neben 1980, Yurimoto 2003]; S-acetylglutathione + H2O -> glutathione + acetate (1.3% of reaction rate with S-formylglutathione) [Neben 1980]
Inhibitors (-) in [Candida] boidinii: glutathione [Neben 1980]
KM in [Candida] boidinii: 0.21 mM for S-formylglutathione [Neben 1980]
Specific activity in [Candida] boidinii: 1350 µmol/min/mg [Neben 1980]
Localisation in [Candida] boidinii: cytosol (detection of recombinant GFP-fusion protein) [Yurimoto 2003]; peroxisome (detection of recombinant GFP-fusion protein) [Yurimoto 2003]
Variants in [Candida] boidinii: fgh1 gene disruption impairs the ability to grow on methanol and reduces the growth rate on methylamine and choline as sole nitrogen source, while growth on glucose or glycerol is not affected [Yurimoto 2003]
Subunits in [Candida] boidinii: dimer [Kato 1980]; dimer (1 * 25000 + 1 * 35000, SDS-PAGE) [Neben 1980]
Molecular weight in [Candida] boidinii: 25000 Da (1 * 25000 + 1 * 35000, SDS-PAGE) [Neben 1980]; 35000 Da (1 * 25000 + 1 * 35000, SDS-PAGE) [Neben 1980]; 61000-64000 Da (gel filtration, sedimentation equilibrium centrifugation) [Neben 1980]
pH optimum in [Candida] boidinii: 6 (assay at) [Yurimoto 2003]
Temperature optimum in [Candida] boidinii: 30 °C (assay at) [Yurimoto 2003]
Thermal stability in [Candida] boidinii: 40 °C (unstable) [Neben 1980]
Storage in [Candida] boidinii: -20°C, 50% glycerol, 6 months [Neben 1980]
Cloning in [Candida] boidinii: gene fgh1, DNA and amino acid sequence determination and analysis, expression in DH5alpha, expression as GFP-fusion protein in Candida boidinii [Yurimoto 2003]
Names used in [Candida] boidinii: FGH [Yurimoto 2003]

Protein in Kloeckera sp.: No.2201, grown in presence of methanol [Kato 1980, Kato 1982]
Natural substrates and products in Kloeckera sp.: S-formylglutathione + H2O -> ? (involved in the oxidation of methanol by methylotrophic yeasts) [Kato 1980]
Substrates and products in Kloeckera sp.: S-formylglutathione + H2O -> glutathione + formate [Kato 1980, Kato 1982]
Inhibitors (-) in Kloeckera sp.: 5,5'-dithiobis(2-nitrobenzoate) [Kato 1980]; arsenite [Kato 1980]; CuSO4 [Kato 1980]; FeSO4 [Kato 1980]; HgCl2 [Kato 1980]; iodoacetate [Kato 1980]; N-ethylmaleimide [Kato 1980]; p-chloromercuribenzoate [Kato 1980]; p-hydroxymercuribenzoate [Kato 1980]; Zn2+ [Kato 1980]
KM in Kloeckera sp.: 0.077 mM for S-formylglutathione [Kato 1980]
Subunits in Kloeckera sp.: dimer (2 * 31000 SDS-PAGE) [Kato 1980]
Molecular weight in Kloeckera sp.: 31000 Da (2 * 31000 SDS-PAGE) [Kato 1980]; 58000 Da (gel filtration) [Kato 1980]
pH optimum in Kloeckera sp.: 6.4-6.6 [Kato 1980]
Temperature optimum in Kloeckera sp.: 50 °C [Kato 1980]
pH stability in Kloeckera sp.: 7.2-7.6 (5°C, stable for 4 d) [Kato 1980]
Thermal stability in Kloeckera sp.: 45 °C [Kato 1980]
Storage in Kloeckera sp.: -20°C [Kato 1980]

Protein in Pseudoalteromonas haloplanktis: TAC125 [Alterio 2010]; studied in [Parracino 2011]
Substrates and products in Pseudoalteromonas haloplanktis: 4-nitrophenyl thioacetate + H2O -> 4-nitrophenol + thioacetate (substrate with small acyl moiety) [Alterio 2010]; PhEst contains a catalytic triad formed by residues Ser147, Asp225 and His258. It shows no activity toward substrates with bulky acyl groups such as S-lactoylglutathione. Has a very narrow acyl-binding pocket in a typical alpha/beta-hydrolase fold [Alterio 2010]; S-acetylglutathione + H2O -> glutathione + acetate (substrate with small acyl moiety, high activity) [Alterio 2010]; S-formylglutathione + H2O -> glutathione + formate (substrate with small acyl moiety, lower activity than compared to S-acetylglutathione) [Alterio 2010]; 4-nitrophenyl acetate + H2O -> 4-nitrophenol + acetate [Parracino 2011]
Subunits in Pseudoalteromonas haloplanktis: dimer (2 * 30000, SDS-PAGE) [Alterio 2010]; homodimer (2 * 30887) [Parracino 2011]
Molecular weight in Pseudoalteromonas haloplanktis: 30000 Da (2 * 30000, SDS-PAGE) [Alterio 2010]; 60000 Da (gel filtration) [Alterio 2010]; 30887 Da (2 * 30887) [Parracino 2011]
pH optimum in Pseudoalteromonas haloplanktis: 8 [Parracino 2011]
pI in Pseudoalteromonas haloplanktis: 5.7 [Parracino 2011]
Crystal structure in Pseudoalteromonas haloplanktis: by the hanging drop vapor diffusion technique, to 2.2 A resolution. Crystals belong to space group P212121 with unit cell dimensions of a = 49.49 A, b = 129.75 A, c = 152.67 A, with 4 molecules per asymmetric unit [Alterio 2010]
Cloning in Pseudoalteromonas haloplanktis: N-terminus His6-S-tagged protein from pET28a construct overexpressed in Escherichia coli strain BL21(DE3) under the control of the T7 RNA polymerase transcription system [Alterio 2010]
Purification in Pseudoalteromonas haloplanktis: to homogeneity by a single-step Ni2+ affinity chromatography [Alterio 2010]
Names used in Pseudoalteromonas haloplanktis: FGH [Alterio 2010]; PhEst [Alterio 2010]; S-formylglutathione hydrolase [Alterio 2010]; S-formylglutathione hydrolase (putative feruloyl esterase) [Parracino 2011]

Protein in Mus musculus: studied in [Xu 2017]
Natural substrates and products in Mus musculus: S-formylglutathione + H2O -> glutathione + formate [Xu 2017]
Expression in Mus musculus: up-regulated (overexpression of short-form Klotho increases enzyme mRNA and protein expression) [Xu 2017]
Localisation in Mus musculus: nucleus [Xu 2017]
Source tissue in Mus musculus: kidney [Xu 2017]; mIMCD-3 cell [Xu 2017]
Subunits in Mus musculus: x * 31000, SDS-PAGE [Xu 2017]
Names used in Mus musculus: FGH [Xu 2017]

Protein in Lota maculosa: burbot [Koivusalo 1995]
Substrates and products in Lota maculosa: 4-methylumbelliferyl acetate + H2O -> 4-methylumbelliferone + acetate (very low activity) [Koivusalo 1995]; p-nitrophenyl acetate + H2O -> p-nitrophenol + acetate (very low activity) [Koivusalo 1995]; S-acetylglutathione + H2O -> glutathione + acetate [Koivusalo 1995]; S-formylglutathione + H2O -> glutathione + formate [Koivusalo 1995]
Specific activity in Lota maculosa: 26.9 µmol/min/mg [Koivusalo 1995]
Purification in Lota maculosa: partial [Koivusalo 1995]

Protein in Pseudoalteromonas haloplanktis TAC 125: TAC125 [Alterio 2010]; studied in [Parracino 2011]
Substrates and products in Pseudoalteromonas haloplanktis TAC 125: 4-nitrophenyl thioacetate + H2O -> 4-nitrophenol + thioacetate (substrate with small acyl moiety) [Alterio 2010]; PhEst contains a catalytic triad formed by residues Ser147, Asp225 and His258. It shows no activity toward substrates with bulky acyl groups such as S-lactoylglutathione. Has a very narrow acyl-binding pocket in a typical alpha/beta-hydrolase fold [Alterio 2010]; S-acetylglutathione + H2O -> glutathione + acetate (substrate with small acyl moiety, high activity) [Alterio 2010]; S-formylglutathione + H2O -> glutathione + formate (substrate with small acyl moiety, lower activity than compared to S-acetylglutathione) [Alterio 2010]; 4-nitrophenyl acetate + H2O -> 4-nitrophenol + acetate [Parracino 2011]

Protein in Escherichia coli BW25113: 2 enzymes FrmB and YeiG, encoded by genes frmB or yaiM, and yeiG [Gonzalez 2006]
Natural substrates and products in Escherichia coli BW25113: S-formylglutathione + H2O -> glutathione + formate (the substrate is an intermediate in the glutathione-dependent formaldehyde detoxification pathway) [Gonzalez 2006]
Substrates and products in Escherichia coli BW25113: 4-nitrophenyl acetate + H2O -> 4-nitrophenol + acetate (artificial substrate of FrmB and YeiG) [Gonzalez 2006]; 4-nitrophenyl propionate + H2O -> 4-nitrophenol + propionate (artificial substrate of FrmB and YeiG) [Gonzalez 2006]; S-formylglutathione + H2O -> glutathione + formate (best substrate of FrmB and YeiG) [Gonzalez 2006]; S-lactoylglutathione + H2O -> glutathione + lactate (substrate of FrmB and YeiG) [Gonzalez 2006]

Protein in Pisum sativum: studied in [Uotila 1979a]
Substrates and products in Pisum sativum: S-formylglutathione + H2O -> glutathione + formate [Uotila 1979a]
Source tissue in Pisum sativum: seed [Uotila 1979a]
Purification in Pisum sativum: partial [Uotila 1979a]

Protein in Phaeodactylum tricornutum / Thalassiosira pseudonana: the enzyme is bifunctional with the formaldehyde dehydrogenase activity downstream of the S-formylglutathione hydrolase activity [Stover 2005]
Cloning in Phaeodactylum tricornutum / Thalassiosira pseudonana: DNA and amino acid sequence determination and analysis, alignment of sequences and domains of several species [Stover 2005]
Names used in Phaeodactylum tricornutum / Thalassiosira pseudonana: formaldehyde dehydrogenase/S-formylglutathione hydrolase fusion protein [Stover 2005]; SFGH [Stover 2005]

Protein in Sterkiella histriomuscorum: FSF1 (Q4QXY1) (i.e. Sterkiella histriomuscorum, gene FSF1, the enzyme is bifunctional with the formaldehyde dehydrogenase activity upstream of the S-formylglutathione hydrolase activity) [Stover 2005]
Cloning in Sterkiella histriomuscorum: DNA and amino acid sequence determination and analysis, alignment of sequences and domains of several species [Stover 2005]
Names used in Sterkiella histriomuscorum: formaldehyde dehydrogenase/S-formylglutathione hydrolase fusion protein [Stover 2005]; SFGH [Stover 2005]

Protein in Tetrahymena thermophila: the enzyme is bifunctional with the formaldehyde dehydrogenase activity and the S-formylglutathione hydrolase activity located at different sites [Stover 2005]
Cloning in Tetrahymena thermophila: DNA and amino acid sequence determination and analysis, alignment of sequences and domains of several species [Stover 2005]
Names used in Tetrahymena thermophila: formaldehyde dehydrogenase/S-formylglutathione hydrolase fusion protein [Stover 2005]; SFGH [Stover 2005]

Protein in Pseudomonas putida: frmC (Q88MF4) [Liu 2010]
Substrates and products in Pseudomonas putida: 4-nitrophenyl butyrate + H2O -> 4-nitrophenol + butyrate (hydrolysis of chiral substrates (4-chloro-3-hydroxybutyl acetate, 1-phenylethyl acetate, methyl mandelate) observed, esterification with n-propanol of chiral substrates (ketoprofen, ibuprofen) observed, esterification with butyl acid of chiral substrate (2-octanol) observed) [Liu 2010]
Cloning in Pseudomonas putida: expressed in Escherichia coli BL21(DE3) [Liu 2010]
Names used in Pseudomonas putida: S-formylglutathione hydrolase [Liu 2010]

Protein in Sus scrofa: ESD (Q9GJT2) [Li 2016]
Function in Sus scrofa: physiological function (overexpression of ESD significantly suppresses foot-and-mouth disease virus FMDV replication. Knockdown of ESD expression enhances virus replication. Sendai-virus-induced interferon signaling is enhanced by upregulation of ESD. ESD protein enhances IRF3 phosphorylation during FMDV infection. Overexpression of ESD also promotes the expression of various antiviral interferon-stimulated genes, and knockdown of ESD impairs the expression of these antiviral genes during FMDV infection) [Li 2016]
Expression in Sus scrofa: up-regulated (foot-and-mouth disease virus infection triggers ESD expression) [Li 2016]
Names used in Sus scrofa: ESD [Li 2016]

Protein in Paracoccus denitrificans: studied in [Harms 1996]
Natural substrates and products in Paracoccus denitrificans: S-formylglutathione + H2O -> ? (part of the glutathione-dependent formaldehyde oxidation pathway) [Harms 1996]
Substrates and products in Paracoccus denitrificans: S-formylglutathione + H2O -> glutathione + formate [Harms 1996]

Protein in Ogataea angusta / Ogataea trehalophila / Torulopsis pinus: studied in [Kato 1980]
Substrates and products in Ogataea angusta / Ogataea trehalophila / Torulopsis pinus: S-formylglutathione + H2O -> glutathione + formate [Kato 1980]

Protein in Dipodascus klebahnii / Schwanniomyces vanrijiae: grown in presence of formaldehyde [Kato 1982]
Substrates and products in Dipodascus klebahnii / Schwanniomyces vanrijiae: S-formylglutathione + H2O -> glutathione + formate [Kato 1982]

Protein in Komagataella pastoris / Komagataella pastoris IFP 206: IFP 206 [Allais 1983]
Substrates and products in Komagataella pastoris / Komagataella pastoris IFP 206: S-formylglutathione + H2O -> glutathione + formate [Allais 1983]

References:
[Uotila 1973] Uotila, L. Preparation and assay of glutathione thiol esters. Survey of human liver glutathione thiol esterases (1973), Biochemistry, 12, 3938-3943.
[Uotila 1974] Uotila, L.; Koivusalo, M. Purification and properties of S-formylglutathione hydrolase from human liver (1974), J. Biol. Chem., 249, 7664-7672.
[Uotila 1979a] Uotila, L.; Koivusalo, M. Purification of formaldehyde and formate dehydrogenases from pea seeds by affinity chromatography and S-formylglutathione as the intermediate of formaldehyde metabolism (1979), Arch. Biochem. Biophys., 196, 33-45.
[Uotila 1979b] Uotila, L. Glutathione thiol esterases of human red blood cells. Fractionation by gel electrophoresis and isoelectric focusing (1979), Biochim. Biophys. Acta, 580, 277-288.
[Kato 1980] Kato, N.; Sakazawa, C.; Nishizawa, T.; Tani, Y.; Yamada, H. Purificaton and characterization of S-formylglutathione hydrolase from a methanol-utilizing yeast, Kloeckera sp. No. 2201 (1980), Biochim. Biophys. Acta, 611, 323-332.
[Neben 1980] Neben, I.; Sahm, H.; Kula, M.R. Studies on an enzyme, S-formylglutathione hydrolase, of the dissimilatory pathway of methanol in Candida boidinii (1980), Biochim. Biophys. Acta, 614, 81-91.
[Uotila 1981] Uotila, L.; Koivusalo, M. S-Formylglutathione hydrolase (1981), Methods Enzymol., 77, 320-325.
[Kato 1982] Kato, N.; Miyawaki, N.; Sakazawa, C. Oxidation of formaldehyde by the resistant yeasts Debaryomyces vanriji and Trichosporon penicillatum (1982), Agric. Biol. Chem., 46, 655-661.
[Allais 1983] Allais, J.J.; Louktibi, A.; Baratti, J. Oxidation of methanol by the yeast, Pichia pastoris. Purification and properties of the formaldehyde dehydrogenase (1983), Agric. Biol. Chem., 47, 1509-1516.
[Harms 1996] Harms, N.; Ras, J.; Reijnders, M.; van Spanning, R.J.M.; Stouthamer, A.H. S-Formylglutathione hydrolase of Paracoccus denitrificans is homologous to human esterase D: a universal pathway for formaldehyde detoxification? (1996), J. Bacteriol., 178, 6296-6299.
[Uotila 1997] Uotila, L.; Koivusalo, M. Expression of formaldehyde dehydrogenase and S-formylglutathione hydrolase activities in different rat tissues (1997), Adv. Exp. Med. Biol., 414, 365-371.
[Koivusalo 1995] Koivusalo, M.; Lapatto, R.; Uotila, L. Purification and characterization of S-formylglutathione hydrolase from human, rat and fish tissues (1995), Adv. Exp. Med. Biol., 372, 427-434.
[Yurimoto 2003] Yurimoto, H.; Lee, B.; Yano, T.; Sakai, Y.; Kato, N. Physiological role of S-formylglutathione hydrolase in C(1) metabolism of the methylotrophic yeast Candida boidinii (2003), Microbiology, 149, 1971-1979.
[Gonzalez 2006] Gonzalez, C.F.; Proudfoot, M.; Brown, G.; Korniyenko, Y.; Mori, H.; Savchenko, A.V.; Yakunin, A.F. Molecular basis of formaldehyde detoxification: Characterization of two s-formylglutathione hydrolases from Escherichia coli, FrmB and YeiG (2006), J. Biol. Chem., 282, 14514-14522.
[Stover 2005] Stover, N.A.; Cavalcanti, A.R.O.; Li, A.J.; Richardson, B.C.; Landweber, L.F. Reciprocal fusions of two genes in the formaldehyde detoxification pathway in ciliates and diatoms [Erratum to document cited in CA143:433476] (2005), Mol. Biol. Evol., 22, 1749.
[Tuin 2009] Tuin, A.W.; Mol, M.A.; van den Berg, R.M.; Fidder, A.; van der Marel, G.A.; Overkleeft, H.S.; Noort, D. Activity-based protein profiling reveals broad reactivity of the nerve agent sarin (2009), Chem. Res. Toxicol., 22, 683-689.
[Alterio 2010] Alterio, V.; Aurilia, V.; Romanelli, A.; Parracino, A.; Saviano, M.; D'Auria, S.; De Simone, G. Crystal structure of an S-formylglutathione hydrolase from Pseudoalteromonas haloplanktis TAC125 (2010), Biopolymers, 93, 669-677.
[van Straaten 2009] van Straaten, K.E.; Gonzalez, C.F.; Valladares, R.B.; Xu, X.; Savchenko, A.V.; Sanders, D.A. The structure of a putative S-formylglutathione hydrolase from Agrobacterium tumefaciens (2009), Protein Sci., 18, 2196-2202.
[Parracino 2011] Parracino, A.; Gajula, G.; di Gennaro, A.; Neves-Petersen, M.; Rafaelsen, J.; Petersen, S. Towards nanoscale biomedical devices in medicine: Biofunctional and spectroscopic characterization of superparamagnetic nanoparticles (2011), J. Fluoresc., 21, 663-672.
[Liu 2010] Liu, J.; Tang, X.; Wang, B.; Yu, H.; Min, H. Cloning, screening and characterization of ester hydrolases with enantioselectivity in typical bacteria (2010), Process Biochem., 45, 475-480.
[Li 2016] Li, W.; Zhu, Z.; Cao, W.; Yang, F.; Zhang, X.; Li, D.; Zhang, K.; Li, P.; Mao, R.; Liu, X.; Zheng, H. Esterase D enhances type I interferon signal transduction to suppress foot-and-mouth disease virus replication (2016), Mol. Immunol., 75, 112-121 .
[Xu 2017] Xu, Y.; Sun, Z. Regulation of S-formylglutathione hydrolase by the anti-aging gene klotho (2017), Oncotarget, 8, 88259-88275 .